Pathway figure: Schematic diagram illustrating NMN promotes FGSC proliferation
Paper: Nicotinamide mononucleotide promotes female germline stem cell proliferation by activating the H4K16ac-Hmgb1-Fyn-PLD signaling pathway through epigenetic remodeling. Hong Zhou, et al. Cell Biosci. 2025;15(NA). PMC12004683, F9

Caption: Schematic diagram illustrating NMN promotes FGSC proliferation. NMN promotes FGSC proliferation by activating the H4K16ac-Hmgb1-Fyn-PLD signaling pathway through epigenetic remodeling
